D-mannitol:NAD+ 2-oxidoreductase
KEGG reaction R00868

[Equation]
Mannitol + NAD+ <=> D-Fructose + NADH + H+

[Compounds]
* NAD+ (C00003, C21H28N7O14P2)
* NADH (C00004, C21H29N7O14P2)
* H+ (C00080, H)
* D-Fructose (C00095, C6H12O6)
* Mannitol (C00392, C6H14O6)

[Substrate-product pairs]
* NAD+ / NADH (RC00001)
* D-Fructose / Mannitol (RC00085)

[Pathways]
* Fructose and mannose metabolism (map00051)
* Metabolic pathways (map01100)

[Enzymes]
* D-arabinitol 4-dehydrogenase (EC 1.1.1.11)
* mannitol 2-dehydrogenase (EC 1.1.1.67)

[Orthologs]
* D-arabinitol 4-dehydrogenase (dalD, K00007)
* mannitol 2-dehydrogenase (mtlK, MAN, K00045): budding yeast DSF1, MAN2
* mannitol 2-dehydrogenase (mscM, K27924)

[Cross-references]
* RHEA: 12087
